1-deoxy-D-xylulose 5-phosphate biosynthesis in Shewanella pealeana (strain ATCC 700345 / ANG-SQ1)

Class: Metabolic intermediate biosynthesis

Sub-pathway: 1-deoxy-D-xylulose 5-phosphate from D-glyceraldehyde 3-phosphate and pyruvate
Step 1 of 1: 1-deoxy-D-xylulose-5-phosphate synthase, gene dxs (Spea_2991), UniProt A8H6X1, EC 2.2.1.7
  D-glyceraldehyde 3-phosphate + pyruvate + H(+) = 1-deoxy-D-xylulose 5-phosphate + CO2 [RHEA:12605]
  Cofactors: Mg(2+), thiamine diphosphate
  Function: Catalyzes the acyloin condensation reaction between C atoms 2 and 3 of pyruvate and glyceraldehyde 3-phosphate to yield 1-deoxy-D-xylulose-5-phosphate (DXP).
  Evidence for the pathway: by sequence model
